Ferroptosis - Homo sapiens (human)
KEGG pathway hsa04216
Organism: Homo sapiens (human) (Eukaryotes > Animals > Mammals > Primates)
Class: Cellular Processes > Cell growth and death

Ferroptosis is a regulated form of cell death and characterized by a production of reactive oxygen species (ROS) from accumulated iron and lipid peroxidation. It can be induced by experimental compounds (e.g.,erastin, RSL3) or clinical drugs(e.g., sulfasalazine, sorafenib) in cancer cell and certain normal cells. It is involved in multiple physiological and pathological processes, such as cancer cell death, neurodegenerative disease, tissue damage and acute renal failure.

[Interactions and regulation]
* Erastin inhibits the complex of SLC7A11 + SLC3A2.
* Sorafenib (USAN/INN) inhibits the complex of SLC7A11 + SLC3A2.
* L-Glutamate inhibits the complex of SLC7A11 + SLC3A2.
* Sulfasalazine (USP/INN) inhibits the complex of SLC7A11 + SLC3A2.
* SLC3A2 binds SLC7A11.
* TP53 represses expression of SLC7A11.
* RSL3 inhibits GPX4.
* 1-Octadecanoyl-2-(15S-hydroperoxy-5Z,8Z,11Z,13E-eicosatetraenoyl)-sn-glycero-3-phosphoethanolamine activates Hydroxyl radical/Hydrogen peroxide.
* Fe3+ binds TF.
* TF binds TFRC.
* TFRC binds TF.
* Ubiquinone-10 inhibits Hydroxyl radical/Hydrogen peroxide.
* PCBP2 binds Fe2+.
* VDAC2/VDAC3 indirectly activates Hydroxyl radical/Hydrogen peroxide.
* CYBB indirectly activates Hydroxyl radical/Hydrogen peroxide.
* Fe2+ binds FTMT.
* Fe3+ binds FTH1/FTL.
* NCOA4 binds FTH1/FTL.

[Genes]
* LPCAT3 (10162): lysophosphatidylcholine acyltransferase 3 [K13515; EC 2.3.1.23, 2.3.1.-]
* ATG7 (10533): autophagy related 7 [K08337]
* SAT2 (112483): spermidine/spermine N1-acetyltransferase family member 2 [K00657; EC 2.3.1.57]
* CP (1356): ceruloplasmin [K13624; EC 1.16.3.1]
* CYBB (1536): cytochrome b-245 beta chain [K21421; EC 1.-.-.-]
* ACSL1 (2180): acyl-CoA synthetase long chain family member 1 [K01897; EC 6.2.1.3]
* ACSL3 (2181): acyl-CoA synthetase long chain family member 3 [K01897; EC 6.2.1.3]
* ACSL4 (2182): acyl-CoA synthetase long chain family member 4 [K01897; EC 6.2.1.3]
* ACSL6 (23305): acyl-CoA synthetase long chain family member 6 [K01897; EC 6.2.1.3]
* SLC39A14 (23516): solute carrier family 39 member 14 [K14720]
* SLC7A11 (23657): solute carrier family 7 member 11 [K13869]
* ALOX15 (246): arachidonate 15-lipoxygenase [K00460; EC 1.13.11.33]
* FTH1 (2495): ferritin heavy chain 1 [K00522; EC 1.16.3.1]
* FTL (2512): ferritin light chain [K13625]
* GCLC (2729): glutamate-cysteine ligase catalytic subunit [K11204; EC 6.3.2.2]
* GCLM (2730): glutamate-cysteine ligase modifier subunit [K11205]
* GPX4 (2879): glutathione peroxidase 4 [K05361; EC 1.11.1.12]
* GSS (2937): glutathione synthetase [K21456; EC 6.3.2.3]
* SLC40A1 (30061): solute carrier family 40 member 1 [K14685]
* HMOX1 (3162): heme oxygenase 1 [K00510; EC 1.14.14.18]
* MAP1LC3BP1 (392288): microtubule associated protein 1 light chain 3 beta pseudogene 1 [K10435]
* MAP1LC3C (440738): microtubule associated protein 1 light chain 3 gamma [K10435]
* SLC11A2 (4891): solute carrier family 11 member 2 [K21398]
* PCBP1 (5093): poly(rC) binding protein 1 [K12889]
* PCBP2 (5094): poly(rC) binding protein 2 [K13162]
* ACSL5 (51703): acyl-CoA synthetase long chain family member 5 [K01897; EC 6.2.1.3]
* STEAP3 (55240): STEAP3 metalloreductase [K10142; EC 1.16.1.-]
* PRNP (5621): prion protein (Kanno blood group) [K05634]
* SAT1 (6303): spermidine/spermine N1-acetyltransferase 1 [K00657; EC 2.3.1.57]
* SLC39A8 (64116): solute carrier family 39 member 8 [K14714]
* MAP1LC3B2 (643246): microtubule associated protein 1 light chain 3 beta 2 [K10435]
* SLC3A2 (6520): solute carrier family 3 member 2 [K06519]
* TF (7018): transferrin [K14736]
* TFRC (7037): transferrin receptor [K06503]
* TP53 (7157): tumor protein p53 [K04451]
* VDAC2 (7417): voltage dependent anion channel 2 [K15040]
* VDAC3 (7419): voltage dependent anion channel 3 [K15041]
* NCOA4 (8031): nuclear receptor coactivator 4 [K09289]
* MAP1LC3B (81631): microtubule associated protein 1 light chain 3 beta [K10435]
* MAP1LC3A (84557): microtubule associated protein 1 light chain 3 alpha [K10435]
* FTMT (94033): ferritin mitochondrial [K00522, K18495; EC 1.16.3.1, 1.16.3.1]
* ATG5 (9474): autophagy related 5 [K08339]

[Compounds on the reference map, across all species]
CoA; Acetyl-CoA; L-Glutamate; Hydrogen peroxide; Heme; Glutathione; L-Cysteine; Glutathione disulfide; Isopentenyl diphosphate; Arachidonate; (S)-3-Hydroxy-3-methylglutaryl-CoA; (R)-Mevalonate; L-Cystine; gamma-L-Glutamyl-L-cysteine; Arachidonyl-CoA; alpha-Tocopherol; Ubiquinone-10; Fe2+; Fe3+; (7Z,10Z,13Z,16Z)-Docosatetraenoyl-CoA; Adrenic acid; Hydroxyl radical; Erastin; RSL3; 1-Octadecanoyl-2-(5Z,8Z,11Z,14Z-eicosatetraenoyl)-sn-glycero-3-phosphoethanolamine; 1-Octadecanoyl-2-(7Z,10Z,13Z,16Z-docosatetraenoyl)-sn-glycero-3-phosphoethanolamine; 1-Octadecanoyl-2-(15S-hydroxy-5Z,8Z,11Z,13E-eicosatetraenoyl)-sn-glycero-3-phosphoethanolamine; 1-Octadecanoyl-2-(15S-hydroperoxy-5Z,8Z,11Z,13E-eicosatetraenoyl)-sn-glycero-3-phosphoethanolamine; 1-Octadecanoyl-sn-glycero-3-phosphoethanolamine

[Network elements]
* Fe-TF transport (N01587): Fe2+ -- CP -> Fe3+ -- (TF+TFR1) -> Fe3+(endosome) -- STEAP3 -> Fe2+ -- (DMT1,ZIP8/14) -> Fe2+
* Fe3+ Ferritin transport (N01588): ATG5/7 -> NCOA4 -- (Fe3++(FTH1+FTL))
* Glutathione biosynthesis (N01589): Cys+Glu -- (GCLC+GCLM) >> GSS -> GSH -- GPX -> GSSG
* Arachidonate/Adrenic acid metabolism (N01590): AA+CoA -- ACSL4 >> LPCAT3 >> ALOX15 -> PE-AA-O-OH
* Fe2+ Ferroportin transport (N01591): (Fe2++PCBP2) -- Ferroportin -> Fe2+(extracellular)

[Drugs]
* Pabinafusp alfa (genetical recombination) (JAN); Vamifeport (USAN/INN); Vamifeport trihydrochloride (USAN); Trontinemab (USAN/INN); Utreloxastat (JAN/USAN/INN); Tividenofusp alfa (USAN/INN)

[Related pathways]
* Glutathione metabolism; Terpenoid backbone biosynthesis

[References]
* Conrad M et al. Regulated necrosis: disease relevance and therapeutic opportunities. Nat Rev Drug Discov 15:348-66 (2016) doi:10.1038/nrd.2015.6
* Yang WS and Stockwell BR. Ferroptosis: Death by Lipid Peroxidation. Trends Cell Biol 26:165-76 (2016) doi:10.1016/j.tcb.2015.10.014
* Kagan VE et al. Oxidized arachidonic and adrenic PEs navigate cells to ferroptosis. Nat Chem Biol 13:81-90 (2017) doi:10.1038/nchembio.2238
* D'Herde K and Krysko DV. Ferroptosis: Oxidized PEs trigger death. Nat Chem Biol 13:4-5 (2017) doi:10.1038/nchembio.2261
* Guiney SJ et al. Ferroptosis and cell death mechanisms in Parkinson's disease. Neurochem Int 104:34-48 (2017) doi:10.1016/j.neuint.2017.01.004
* Bogdan AR et al. Regulators of Iron Homeostasis: New Players in Metabolism, Cell Death, and Disease. Trends Biochem Sci 41:274-86 (2016) doi:10.1016/j.tibs.2015.11.012
* Xie Y et al. Ferroptosis: process and function. Cell Death Differ 23:369-79 (2016) doi:10.1038/cdd.2015.158
* Murphy ME. Ironing out how p53 regulates ferroptosis. Proc Natl Acad Sci U S A 113:12350-12352 (2016) doi:10.1073/pnas.1615159113
* Muckenthaler MU et al. A Red Carpet for Iron Metabolism. Cell 168:344-361 (2017) doi:10.1016/j.cell.2016.12.034
* Yu H et al. Ferroptosis, a new form of cell death, and its relationships with tumourous diseases. J Cell Mol Med 21:648-657 (2017) doi:10.1111/jcmm.13008
* Wang SJ et al. Ferroptosis: A missing puzzle piece in the p53 blueprint? Mol Cell Oncol 3:e1046581 (2016) doi:10.1080/23723556.2015.1046581
* Cao JY and Dixon SJ. Mechanisms of ferroptosis. Cell Mol Life Sci 73:2195-209 (2016) doi:10.1007/s00018-016-2194-1
* Mancias JD et al. Ferritinophagy via NCOA4 is required for erythropoiesis and is regulated by iron dependent HERC2-mediated proteolysis. Elife 4:e10308 (2015) doi:10.7554/eLife.10308
* Wang YQ et al. The Protective Role of Mitochondrial Ferritin on Erastin-Induced Ferroptosis. Front Aging Neurosci 8:308 (2016) doi:10.3389/fnagi.2016.00308
* Kwon MY et al. Heme oxygenase-1 accelerates erastin-induced ferroptotic cell death. Oncotarget 6:24393-403 (2015) doi:10.18632/oncotarget.5162
* Reed JC and Pellecchia M. Ironing out cell death mechanisms. Cell 149:963-5 (2012) doi:10.1016/j.cell.2012.05.009
